GINsim logical model, repository sybila/biodivine-boolean-models: MAPK_red1_19june2013 (part 2 of 5)

Model Generated by GINsim on 21 June 2013 12:42:26 CEST, by removing the following nodes: MEK1_2, PLCG, AP1, GAB1, TGFBR, ATF2, GRB2, MDM2, SOS, ATM, p21, PDK1, p38, TAOK, PPP2CA, BCL2, RSK, JNK, ELK1, SPRY, FOXO3, MTK1, RAS, MYC, RAF, p70, CREB, MAX, JUN, SMAD, MAP3K1_3, DUSP1, PKC, GADD45, FOS, TAK1

Logical model representing MAPK cascades activation following EGFR, FGFR3, TGFBR and DNA damage stimuli.
Proliferation, Apoptosis and Growth arrest outputs (in blue) provide a readout of the contributions of the three main MAPK pathways (ERK, p38, JNK) to cell fate decision.
Input signals are emphasised in pink, whereas the reference MAPK are emphasised in lila.

- EGFR: level 1 if active inputs are exactly {ERK}; level 1 if active inputs are exactly {EGFR_stimulus}; level 1 if active inputs are exactly {EGFR_stimulus, ERK}; otherwise 0
   inputs: EGFR (regulates), FGFR3 (regulates), FRS2 (regulates), ERK (regulates), TGFBR_stimulus (regulates), EGFR_stimulus (regulates)
- p53: level 1 if active inputs are exactly {FRS2}; level 1 if active inputs are exactly {p14, FRS2}; level 1 if active inputs are exactly {p14, FRS2, AKT}; level 1 if active inputs are exactly {FGFR3}; level 1 if active inputs are exactly {FGFR3, FRS2}; level 1 if active inputs are exactly {FGFR3, p14}; level 1 if active inputs are exactly {FGFR3, p14, FRS2}; level 1 if active inputs are exactly {FGFR3, p14, AKT}; level 1 if active inputs are exactly {FGFR3, p14, FRS2, AKT}; level 1 if active inputs are exactly {EGFR}; level 1 if active inputs are exactly {FRS2, EGFR}; level 1 if active inputs are exactly {p14, EGFR}; level 1 if active inputs are exactly {p14, FRS2, EGFR}; level 1 if active inputs are exactly {FGFR3, EGFR}; level 1 if active inputs are exactly {FGFR3, FRS2, EGFR}; level 1 if active inputs are exactly {FGFR3, p14, EGFR}; level 1 if active inputs are exactly {FGFR3, p14, FRS2, EGFR}; level 1 if active inputs are exactly {p14, EGFR, AKT}; level 1 if active inputs are exactly {p14, FRS2, EGFR, AKT}; level 1 if active inputs are exactly {FGFR3, p14, EGFR, AKT}; level 1 if active inputs are exactly {FGFR3, p14, FRS2, EGFR, AKT}; level 1 if active inputs are exactly {p14, p53}; level 1 if active inputs are exactly {p14, AKT, p53}; level 1 if active inputs are exactly {p14, FRS2, p53}; level 1 if active inputs are exactly {p14, FRS2, MSK, p53}; level 1 if active inputs are exactly {p14, FRS2, AKT, p53}; level 1 if active inputs are exactly {p14, FRS2, AKT, MSK, p53}; level 1 if active inputs are exactly {FGFR3, p14, p53}; level 1 if active inputs are exactly {FGFR3, p14, MSK, p53}; level 1 if active inputs are exactly {FGFR3, p14, AKT, p53}; level 1 if active inputs are exactly {FGFR3, p14, AKT, MSK, p53}; level 1 if active inputs are exactly {FGFR3, p14, FRS2, p53}; level 1 if active inputs are exactly {FGFR3, p14, FRS2, MSK, p53}; level 1 if active inputs are exactly {FGFR3, p14, FRS2, AKT, p53}; level 1 if active inputs are exactly {FGFR3, p14, FRS2, AKT, MSK, p53}; level 1 if active inputs are exactly {p14, EGFR, p53}; level 1 if active inputs are exactly {p14, EGFR, MSK, p53}; level 1 if active inputs are exactly {p14, EGFR, AKT, p53}; level 1 if active inputs are exactly {p14, EGFR, AKT, MSK, p53}; level 1 if active inputs are exactly {p14, FRS2, EGFR, p53}; level 1 if active inputs are exactly {p14, FRS2, EGFR, MSK, p53}; level 1 if active inputs are exactly {p14, FRS2, EGFR, AKT, p53}; level 1 if active inputs are exactly {p14, FRS2, EGFR, AKT, MSK, p53}; level 1 if active inputs are exactly {FGFR3, p14, EGFR, p53}; level 1 if active inputs are exactly {FGFR3, p14, EGFR, MSK, p53}; level 1 if active inputs are exactly {FGFR3, p14, EGFR, AKT, p53}; level 1 if active inputs are exactly {FGFR3, p14, EGFR, AKT, MSK, p53}; level 1 if active inputs are exactly {FGFR3, p14, FRS2, EGFR, p53}; level 1 if active inputs are exactly {FGFR3, p14, FRS2, EGFR, MSK, p53}; level 1 if active inputs are exactly {FGFR3, p14, FRS2, EGFR, AKT, p53}; level 1 if active inputs are exactly {FGFR3, p14, FRS2, EGFR, AKT, MSK, p53}; level 1 if active inputs are exactly {FGFR3, ERK}; level 1 if active inputs are exactly {FGFR3, FRS2, ERK}; level 1 if active inputs are exactly {FGFR3, p14, ERK}; level 1 if active inputs are exactly {FGFR3, p14, FRS2, ERK}; level 1 if active inputs are exactly {FGFR3, p14, AKT, ERK}; level 1 if active inputs are exactly {FGFR3, p14, FRS2, AKT, ERK}; level 1 if active inputs are exactly {EGFR, ERK}; level 1 if active inputs are exactly {FRS2, EGFR, ERK}; level 1 if active inputs are exactly {p14, EGFR, ERK}; level 1 if active inputs are exactly {p14, FRS2, EGFR, ERK}; level 1 if active inputs are exactly {FGFR3, EGFR, ERK}; level 1 if active inputs are exactly {FGFR3, FRS2, EGFR, ERK}; level 1 if active inputs are exactly {FGFR3, p14, EGFR, ERK}; level 1 if active inputs are exactly {FGFR3, p14, FRS2, EGFR, ERK}; level 1 if active inputs are exactly {p14, EGFR, AKT, ERK}; level 1 if active inputs are exactly {p14, FRS2, EGFR, AKT, ERK}; level 1 if active inputs are exactly {FGFR3, p14, EGFR, AKT, ERK}; level 1 if active inputs are exactly {FGFR3, p14, FRS2, EGFR, AKT, ERK}; level 1 if active inputs are exactly {p14, p53, ERK}; level 1 if active inputs are exactly {p14, AKT, p53, ERK}; level 1 if active inputs are exactly {p14, FRS2, p53, ERK}; level 1 if active inputs are exactly {p14, FRS2, AKT, p53, ERK}; level 1 if active inputs are exactly {FGFR3, p14, p53, ERK}; level 1 if active inputs are exactly {FGFR3, p14, MSK, p53, ERK}; level 1 if active inputs are exactly {FGFR3, p14, AKT, p53, ERK}; level 1 if active inputs are exactly {FGFR3, p14, AKT, MSK, p53, ERK}; level 1 if active inputs are exactly {FGFR3, p14, FRS2, p53, ERK}; level 1 if active inputs are exactly {FGFR3, p14, FRS2, MSK, p53, ERK}; level 1 if active inputs are exactly {FGFR3, p14, FRS2, AKT, p53, ERK}; level 1 if active inputs are exactly {FGFR3, p14, FRS2, AKT, MSK, p53, ERK}; level 1 if active inputs are exactly {p14, EGFR, p53, ERK}; level 1 if active inputs are exactly {p14, EGFR, MSK, p53, ERK}; level 1 if active inputs are exactly {p14, EGFR, AKT, p53, ERK}; level 1 if active inputs are exactly {p14, EGFR, AKT, MSK, p53, ERK}; level 1 if active inputs are exactly {p14, FRS2, EGFR, p53, ERK}; level 1 if active inputs are exactly {p14, FRS2, EGFR, MSK, p53, ERK}; level 1 if active inputs are exactly {p14, FRS2, EGFR, AKT, p53, ERK}; level 1 if active inputs are exactly {p14, FRS2, EGFR, AKT, MSK, p53, ERK}; level 1 if active inputs are exactly {FGFR3, p14, EGFR, p53, ERK}; level 1 if active inputs are exactly {FGFR3, p14, EGFR, MSK, p53, ERK}; level 1 if active inputs are exactly {FGFR3, p14, EGFR, AKT, p53, ERK}; level 1 if active inputs are exactly {FGFR3, p14, EGFR, AKT, MSK, p53, ERK}; level 1 if active inputs are exactly {FGFR3, p14, FRS2, EGFR, p53, ERK}; level 1 if active inputs are exactly {FGFR3, p14, FRS2, EGFR, MSK, p53, ERK}; level 1 if active inputs are exactly {FGFR3, p14, FRS2, EGFR, AKT, p53, ERK}; level 1 if active inputs are exactly {FGFR3, p14, FRS2, EGFR, AKT, MSK, p53, ERK}; level 1 if active inputs are exactly {DNA_damage}; level 1 if active inputs are exactly {MSK, DNA_damage}; level 1 if active inputs are exactly {p14, DNA_damage}; level 1 if active inputs are exactly {p14, MSK, DNA_damage}; level 1 if active inputs are exactly {AKT, DNA_damage}; level 1 if active inputs are exactly {p14, AKT, DNA_damage}; level 1 if active inputs are exactly {p14, AKT, MSK, DNA_damage}; level 1 if active inputs are exactly {FRS2, DNA_damage}; level 1 if active inputs are exactly {FRS2, MSK, DNA_damage}; level 1 if active inputs are exactly {FRS2, AKT, DNA_damage}; level 1 if active inputs are exactly {FRS2, AKT, MSK, DNA_damage}; level 1 if active inputs are exactly {p14, FRS2, DNA_damage}; level 1 if active inputs are exactly {p14, FRS2, MSK, DNA_damage}; level 1 if active inputs are exactly {p14, FRS2, AKT, DNA_damage}; level 1 if active inputs are exactly {p14, FRS2, AKT, MSK, DNA_damage}; level 1 if active inputs are exactly {FGFR3, DNA_damage}; level 1 if active inputs are exactly {FGFR3, MSK, DNA_damage}; level 1 if active inputs are exactly {FGFR3, AKT, DNA_damage}; level 1 if active inputs are exactly {FGFR3, AKT, MSK, DNA_damage}; level 1 if active inputs are exactly {FGFR3, FRS2, DNA_damage}; level 1 if active inputs are exactly {FGFR3, FRS2, MSK, DNA_damage}; level 1 if active inputs are exactly {FGFR3, FRS2, AKT, DNA_damage}; level 1 if active inputs are exactly {FGFR3, FRS2, AKT, MSK, DNA_damage}; level 1 if active inputs are exactly {FGFR3, p14, DNA_damage}; level 1 if active inputs are exactly {FGFR3, p14, MSK, DNA_damage}; level 1 if active inputs are exactly {FGFR3, p14, AKT, DNA_damage}; level 1 if active inputs are exactly {FGFR3, p14, AKT, MSK, DNA_damage}; level 1 if active inputs are exactly {FGFR3, p14, FRS2, DNA_damage}; level 1 if active inputs are exactly {FGFR3, p14, FRS2, MSK, DNA_damage}; level 1 if active inputs are exactly {FGFR3, p14, FRS2, AKT, DNA_damage}; level 1 if active inputs are exactly {FGFR3, p14, FRS2, AKT, MSK, DNA_damage}; level 1 if active inputs are exactly {EGFR, DNA_damage}; level 1 if active inputs are exactly {EGFR, MSK, DNA_damage}; level 1 if active inputs are exactly {EGFR, AKT, DNA_damage}; level 1 if active inputs are exactly {EGFR, AKT, MSK, DNA_damage}; level 1 if active inputs are exactly {FRS2, EGFR, DNA_damage}; level 1 if active inputs are exactly {FRS2, EGFR, MSK, DNA_damage}; level 1 if active inputs are exactly {FRS2, EGFR, AKT, DNA_damage}; level 1 if active inputs are exactly {FRS2, EGFR, AKT, MSK, DNA_damage}; level 1 if active inputs are exactly {p14, EGFR, DNA_damage}; level 1 if active inputs are exactly {p14, EGFR, MSK, DNA_damage}; level 1 if active inputs are exactly {p14, EGFR, AKT, DNA_damage}; level 1 if active inputs are exactly {p14, EGFR, AKT, MSK, DNA_damage}; level 1 if active inputs are exactly {p14, FRS2, EGFR, DNA_damage}; level 1 if active inputs are exactly {p14, FRS2, EGFR, MSK, DNA_damage}; level 1 if active inputs are exactly {p14, FRS2, EGFR, AKT, DNA_damage}; level 1 if active inputs are exactly {p14, FRS2, EGFR, AKT, MSK, DNA_damage}; level 1 if active inputs are exactly {FGFR3, EGFR, DNA_damage}; level 1 if active inputs are exactly {FGFR3, EGFR, MSK, DNA_damage}; level 1 if active inputs are exactly {FGFR3, EGFR, AKT, DNA_damage}; level 1 if active inputs are exactly {FGFR3, EGFR, AKT, MSK, DNA_damage}; level 1 if active inputs are exactly {FGFR3, FRS2, EGFR, DNA_damage}; level 1 if active inputs are exactly {FGFR3, FRS2, EGFR, MSK, DNA_damage}; level 1 if active inputs are exactly {FGFR3, FRS2, EGFR, AKT, DNA_damage}; level 1 if active inputs are exactly {FGFR3, FRS2, EGFR, AKT, MSK, DNA_damage}; level 1 if active inputs are exactly {FGFR3, p14, EGFR, DNA_damage}; level 1 if active inputs are exactly {FGFR3, p14, EGFR, MSK, DNA_damage}; level 1 if active inputs are exactly {FGFR3, p14, EGFR, AKT, DNA_damage}; level 1 if active inputs are exactly {FGFR3, p14, EGFR, AKT, MSK, DNA_damage}; level 1 if active inputs are exactly {FGFR3, p14, FRS2, EGFR, DNA_damage}; level 1 if active inputs are exactly {FGFR3, p14, FRS2, EGFR, MSK, DNA_damage}; level 1 if active inputs are exactly {FGFR3, p14, FRS2, EGFR, AKT, DNA_damage}; level 1 if active inputs are exactly {FGFR3, p14, FRS2, EGFR, AKT, MSK, DNA_damage}; level 1 if active inputs are exactly {DNA_damage, p53}; level 1 if active inputs are exactly {MSK, DNA_damage, p53}; level 1 if active inputs are exactly {AKT, DNA_damage, p53}; level 1 if active inputs are exactly {AKT, MSK, DNA_damage, p53}; level 1 if active inputs are exactly {EGFR, DNA_damage, p53}; level 1 if active inputs are exactly {EGFR, MSK, DNA_damage, p53}; level 1 if active inputs are exactly {EGFR, AKT, DNA_damage, p53}; level 1 if active inputs are exactly {EGFR, AKT, MSK, DNA_damage, p53}; level 1 if active inputs are exactly {FRS2, DNA_damage, p53}; level 1 if active inputs are exactly {FRS2, MSK, DNA_damage, p53}; level 1 if active inputs are exactly {FRS2, AKT, DNA_damage, p53}; level 1 if active inputs are exactly {FRS2, AKT, MSK, DNA_damage, p53}; level 1 if active inputs are exactly {FRS2, EGFR, DNA_damage, p53}; level 1 if active inputs are exactly {FRS2, EGFR, MSK, DNA_damage, p53}; level 1 if active inputs are exactly {FRS2, EGFR, AKT, DNA_damage, p53}; level 1 if active inputs are exactly {FRS2, EGFR, AKT, MSK, DNA_damage, p53}; level 1 if active inputs are exactly {p14, DNA_damage, p53}; level 1 if active inputs are exactly {p14, MSK, DNA_damage, p53}; level 1 if active inputs are exactly {p14, AKT, DNA_damage, p53}; level 1 if active inputs are exactly {p14, AKT, MSK, DNA_damage, p53}; level 1 if active inputs are exactly {p14, EGFR, DNA_damage, p53}; level 1 if active inputs are exactly {p14, EGFR, MSK, DNA_damage, p53}; level 1 if active inputs are exactly {p14, EGFR, AKT, DNA_damage, p53}; level 1 if active inputs are exactly {p14, EGFR, AKT, MSK, DNA_damage, p53}; level 1 if active inputs are exactly {p14, FRS2, DNA_damage, p53}; level 1 if active inputs are exactly {p14, FRS2, MSK, DNA_damage, p53}; level 1 if active inputs are exactly {p14, FRS2, AKT, DNA_damage, p53}; level 1 if active inputs are exactly {p14, FRS2, AKT, MSK, DNA_damage, p53}; level 1 if active inputs are exactly {p14, FRS2, EGFR, DNA_damage, p53}; level 1 if active inputs are exactly {p14, FRS2, EGFR, MSK, DNA_damage, p53}; level 1 if active inputs are exactly {p14, FRS2, EGFR, AKT, DNA_damage, p53}; level 1 if active inputs are exactly {p14, FRS2, EGFR, AKT, MSK, DNA_damage, p53}; level 1 if active inputs are exactly {FGFR3, DNA_damage, p53}; level 1 if active inputs are exactly {FGFR3, MSK, DNA_damage, p53}; level 1 if active inputs are exactly {FGFR3, AKT, DNA_damage, p53}; level 1 if active inputs are exactly {FGFR3, AKT, MSK, DNA_damage, p53}; level 1 if active inputs are exactly {FGFR3, EGFR, DNA_damage, p53}; level 1 if active inputs are exactly {FGFR3, EGFR, MSK, DNA_damage, p53}; level 1 if active inputs are exactly {FGFR3, EGFR, AKT, DNA_damage, p53}; level 1 if active inputs are exactly {FGFR3, EGFR, AKT, MSK, DNA_damage, p53}; level 1 if active inputs are exactly {FGFR3, FRS2, DNA_damage, p53}; level 1 if active inputs are exactly {FGFR3, FRS2, MSK, DNA_damage, p53}; level 1 if active inputs are exactly {FGFR3, FRS2, AKT, DNA_damage, p53}; level 1 if active inputs are exactly {FGFR3, FRS2, AKT, MSK, DNA_damage, p53}; level 1 if active inputs are exactly {FGFR3, FRS2, EGFR, DNA_damage, p53}; level 1 if active inputs are exactly {FGFR3, FRS2, EGFR, MSK, DNA_damage, p53}; level 1 if active inputs are exactly {FGFR3, FRS2, EGFR, AKT, DNA_damage, p53}; level 1 if active inputs are exactly {FGFR3, FRS2, EGFR, AKT, MSK, DNA_damage, p53}; level 1 if active inputs are exactly {FGFR3, p14, DNA_damage, p53}; level 1 if active inputs are exactly {FGFR3, p14, MSK, DNA_damage, p53}; level 1 if active inputs are exactly {FGFR3, p14, AKT, DNA_damage, p53}; level 1 if active inputs are exactly {FGFR3, p14, AKT, MSK, DNA_damage, p53}; level 1 if active inputs are exactly {FGFR3, p14, EGFR, DNA_damage, p53}; level 1 if active inputs are exactly {FGFR3, p14, EGFR, MSK, DNA_damage, p53}; level 1 if active inputs are exactly {FGFR3, p14, EGFR, AKT, DNA_damage, p53}; level 1 if active inputs are exactly {FGFR3, p14, EGFR, AKT, MSK, DNA_damage, p53}; level 1 if active inputs are exactly {FGFR3, p14, FRS2, DNA_damage, p53}; level 1 if active inputs are exactly {FGFR3, p14, FRS2, MSK, DNA_damage, p53}; level 1 if active inputs are exactly {FGFR3, p14, FRS2, AKT, DNA_damage, p53}; level 1 if active inputs are exactly {FGFR3, p14, FRS2, AKT, MSK, DNA_damage, p53}; level 1 if active inputs are exactly {FGFR3, p14, FRS2, EGFR, DNA_damage, p53}; level 1 if active inputs are exactly {FGFR3, p14, FRS2, EGFR, MSK, DNA_damage, p53}; level 1 if active inputs are exactly {FGFR3, p14, FRS2, EGFR, AKT, DNA_damage, p53}; level 1 if active inputs are exactly {FGFR3, p14, FRS2, EGFR, AKT, MSK, DNA_damage, p53}; level 1 if active inputs are exactly {DNA_damage, ERK}; level 1 if active inputs are exactly {MSK, DNA_damage, ERK}; level 1 if active inputs are exactly {FRS2, DNA_damage, ERK}; level 1 if active inputs are exactly {FRS2, MSK, DNA_damage, ERK}; level 1 if active inputs are exactly {p14, DNA_damage, ERK}; level 1 if active inputs are exactly {p14, MSK, DNA_damage, ERK}; level 1 if active inputs are exactly {p14, FRS2, DNA_damage, ERK}; level 1 if active inputs are exactly {p14, FRS2, MSK, DNA_damage, ERK}; level 1 if active inputs are exactly {AKT, DNA_damage, ERK}; level 1 if active inputs are exactly {FRS2, AKT, DNA_damage, ERK}; level 1 if active inputs are exactly {p14, AKT, DNA_damage, ERK}; level 1 if active inputs are exactly {p14, FRS2, AKT, DNA_damage, ERK}; level 1 if active inputs are exactly {p14, AKT, MSK, DNA_damage, ERK}; level 1 if active inputs are exactly {p14, FRS2, AKT, MSK, DNA_damage, ERK}; level 1 if active inputs are exactly {FGFR3, DNA_damage, ERK}; level 1 if active inputs are exactly {FGFR3, MSK, DNA_damage, ERK}; level 1 if active inputs are exactly {FGFR3, AKT, DNA_damage, ERK}; level 1 if active inputs are exactly {FGFR3, AKT, MSK, DNA_damage, ERK}; level 1 if active inputs are exactly {FGFR3, FRS2, DNA_damage, ERK}; level 1 if active inputs are exactly {FGFR3, FRS2, MSK, DNA_damage, ERK}; level 1 if active inputs are exactly {FGFR3, FRS2, AKT, DNA_damage, ERK}; level 1 if active inputs are exactly {FGFR3, FRS2, AKT, MSK, DNA_damage, ERK}; level 1 if active inputs are exactly {FGFR3, p14, DNA_damage, ERK}; level 1 if active inputs are exactly {FGFR3, p14, MSK, DNA_damage, ERK}; level 1 if active inputs are exactly {FGFR3, p14, AKT, DNA_damage, ERK}; level 1 if active inputs are exactly {FGFR3, p14, AKT, MSK, DNA_damage, ERK}; level 1 if active inputs are exactly {FGFR3, p14, FRS2, DNA_damage, ERK}; level 1 if active inputs are exactly {FGFR3, p14, FRS2, MSK, DNA_damage, ERK}; level 1 if active inputs are exactly {FGFR3, p14, FRS2, AKT, DNA_damage, ERK}; level 1 if active inputs are exactly {FGFR3, p14, FRS2, AKT, MSK, DNA_damage, ERK}; level 1 if active inputs are exactly {EGFR, DNA_damage, ERK}; level 1 if active inputs are exactly {EGFR, MSK, DNA_damage, ERK}; level 1 if active inputs are exactly {EGFR, AKT, DNA_damage, ERK}; level 1 if active inputs are exactly {EGFR, AKT, MSK, DNA_damage, ERK}; level 1 if active inputs are exactly {FRS2, EGFR, DNA_damage, ERK}; level 1 if active inputs are exactly {FRS2, EGFR, MSK, DNA_damage, ERK}; level 1 if active inputs are exactly {FRS2, EGFR, AKT, DNA_damage, ERK}; level 1 if active inputs are exactly {FRS2, EGFR, AKT, MSK, DNA_damage, ERK}; level 1 if active inputs are exactly {p14, EGFR, DNA_damage, ERK}; level 1 if active inputs are exactly {p14, EGFR, MSK, DNA_damage, ERK}; level 1 if active inputs are exactly {p14, EGFR, AKT, DNA_damage, ERK}; level 1 if active inputs are exactly {p14, EGFR, AKT, MSK, DNA_damage, ERK}; level 1 if active inputs are exactly {p14, FRS2, EGFR, DNA_damage, ERK}; level 1 if active inputs are exactly {p14, FRS2, EGFR, MSK, DNA_damage, ERK}; level 1 if active inputs are exactly {p14, FRS2, EGFR, AKT, DNA_damage, ERK}; level 1 if active inputs are exactly {p14, FRS2, EGFR, AKT, MSK, DNA_damage, ERK}; level 1 if active inputs are exactly {FGFR3, EGFR, DNA_damage, ERK}; level 1 if active inputs are exactly {FGFR3, EGFR, MSK, DNA_damage, ERK}; level 1 if active inputs are exactly {FGFR3, EGFR, AKT, DNA_damage, ERK}; level 1 if active inputs are exactly {FGFR3, EGFR, AKT, MSK, DNA_damage, ERK}; level 1 if active inputs are exactly {FGFR3, FRS2, EGFR, DNA_damage, ERK}; level 1 if active inputs are exactly {FGFR3, FRS2, EGFR, MSK, DNA_damage, ERK}; level 1 if active inputs are exactly {FGFR3, FRS2, EGFR, AKT, DNA_damage, ERK}; level 1 if active inputs are exactly {FGFR3, FRS2, EGFR, AKT, MSK, DNA_damage, ERK}; level 1 if active inputs are exactly {FGFR3, p14, EGFR, DNA_damage, ERK}; level 1 if active inputs are exactly {FGFR3, p14, EGFR, MSK, DNA_damage, ERK}; level 1 if active inputs are exactly {FGFR3, p14, EGFR, AKT, DNA_damage, ERK}; level 1 if active inputs are exactly {FGFR3, p14, EGFR, AKT, MSK, DNA_damage, ERK}; level 1 if active inputs are exactly {FGFR3, p14, FRS2, EGFR, DNA_damage, ERK}; level 1 if active inputs are exactly {FGFR3, p14, FRS2, EGFR, MSK, DNA_damage, ERK}; level 1 if active inputs are exactly {FGFR3, p14, FRS2, EGFR, AKT, DNA_damage, ERK}; level 1 if active inputs are exactly {FGFR3, p14, FRS2, EGFR, AKT, MSK, DNA_damage, ERK}; level 1 if active inputs are exactly {DNA_damage, p53, ERK}; level 1 if active inputs are exactly {MSK, DNA_damage, p53, ERK}; level 1 if active inputs are exactly {AKT, DNA_damage, p53, ERK}; level 1 if active inputs are exactly {AKT, MSK, DNA_damage, p53, ERK}; level 1 if active inputs are exactly {EGFR, DNA_damage, p53, ERK}; level 1 if active inputs are exactly {EGFR, MSK, DNA_damage, p53, ER